Pathway figure: LncRNA LINC00460: Function and mechanism in human cancer
Paper: LncRNA LINC00460: Function and mechanism in human cancer. Xi Chen, et al. Thorac Cancer. 2022 Jan;13(1):3-14. PMC8720622, F7
Automatic matches of the figure's words to Homo sapiens gene names (unchecked): EZH2, CCNG2, LINC00460, KDM2A, CTNNB1

Caption: LINC00460 knockdown affected GC cell growth by inhibiting the binding between EZH2 and LSD1, and the inhibitory effect on CCNG2 expression of LINC00460 could be achieved by recruiting EZH2 and LSD1. LINC00460 regulated cell proliferation and invasion by upregulating KDM2A through sponging of miR‐342‐3p. LINC00460 knockdown efficiently inhibited cell proliferation and the Wnt/β‐catenin signaling pathway by reducing c‐Myc and β‐catenin expression
